Subunit: ATF1
Organism: Homo sapiens

Complexes listed under this subunit:
1. bZIP transcription factor complex, ATF1-ATF1: ATF1 x2 [ComplexPortal; PMID 1655749, 20102225, 23661758, 14755292, 28186491, 12871976]
2. bZIP transcription factor complex, ATF1-NFIL3: ATF1, NFIL3 [ComplexPortal; PMID 1655749, 20102225, 23661758, 14755292, 28186491, 12871976]